MED20: innate immunity interactions
Curated in InnateDB. Organism: Homo sapiens.

- MED20 interacts with ELAVL1 (physical association; MED20 rna). anti bait coimmunoprecipitation, epithelial cell, cervical cancer cell line, PMID 19322201